LysoPC depletion induces gene activity

Organism: Plasmodium falciparum 3D7
Source: Malaria Parasite Metabolic Pathways (MPMP)

Proteins in the map:
- PF3D7_1343000: phosphoethanolamine N-methyltransferase
- PF3D7_0922200: S-adenosylmethionine synthetase
- PF3D7_0520900: S-adenosyl-L-homocysteine hydrolase adenosylhomocysteinase
- PF3D7_1124600: ethanolamine kinase
- PF3D7_1332500: SAM-dependent RNA methyltransferase, putative
- PF3D7_0935400: gametocyte development protein 1
- PF3D7_1328800: transcriptional regulatory protein sir2a
- PF3D7_1114700: cyclin-dependent-like kinase clk3
- PF3D7_0309200: serine/threonine protein kinase ark2, putative
- PF3D7_1227500
- PF3D7_0509100
- PF3D7_0625300
- PF3D7_1211300: DNA helicase MCM8, putative
- PF3D7_0111300: p-loop containing nucleoside triphosphate hydrolase, putative
- PF3D7_1203000: origin recognition complex subunit 1
- PF3D7_0928800: serine/threonine protein kinase, putative
- PF3D7_0926100: protein kinase, putative
- PF3D7_0211700: tyrosine kinase-like protein, putative
- PF3D7_1121300: tyrosine kinase-like protein
- PF3D7_0705000: mrna cap guanine-n7 methyltransferase, putative
- PF3D7_1008000: histone deacetylase 2
- PF3D7_1211600: lysine-specific histone demethylase 1, putative
- PF3D7_1233700
- PF3D7_1123100: calcium-dependent protein kinase 7
- PF3D7_1431500: mitogen-activated protein kinase 1
- PF3D7_0419900: phosphatidylinositol 4-kinase, putative
- PF3D7_1145200: serine/threonine protein kinase, putative
- PF3D7_1316100: inositol polyphosphate kinase, putative
- PF3D7_1247500: serine/threonine protein kinase, putative
- PF3D7_0705300
- PF3D7_0919900: regulator of chromosome condensation, putative
- PF3D7_0615500: cdc2-related protein kinase 5
- PF3D7_1227600: kinetochore protein SPC24, putative
- PF3D7_0317200: cdc2-related protein kinase 4
- PF3D7_1222600: AP2 domain transcription factor AP-G
- PF3D7_1221000: histone-lysine N-methyltransferase, H3 lysine-4 specific
- PF3D7_0827800: SET domain protein, putative

Category: Biochemistry > Lipid metabolism
